IL10 (interleukin 10)
Signalling relations curated in SPIKE. Organism: Homo sapiens.

Upstream: CREB1 activates (+) IL10 by transcription regulation [Wen 2010, PMID 21084670]
Upstream: SMAD4 activates (+) IL10 by transcription regulation [Saraiva 2010, PMID 20154735]
Upstream: SP3 activates (+) IL10 by transcription regulation [Saraiva 2010, PMID 20154735]
Upstream: GATA3 activates (+) IL10 by transcription regulation [Saraiva 2010, PMID 20154735]
Upstream: ATF1 activates (+) IL10 by transcription regulation [Saraiva 2010, PMID 20154735]
Upstream: MAF activates (+) IL10 by transcription regulation [Cao 2005, PMID 15749884]
Upstream: SP1 activates (+) IL10 by transcription regulation [Larsson 2009, PMID 18843277]
Upstream: AP-1_I activates (+) IL10 by transcription regulation. T cells [Schafer 2003, PMID 12649301]
Upstream: PBX1 regulates (effect not stated) IL10 by transcription regulation [Chung 2007, PMID 18093541]
Upstream: NFkB activates (+) IL10 by transcription regulation [Mori n 1996, PMID 8704212]
Downstream: IL10 activates (+) IL10R by physical interaction, acting on IL10RA [Zhou 2001, PMID 11591769]
Downstream: IL10 inhibits (-) NFkB, acting on RELA. In the absence of an activating stimulus such as TNF-alpha, IL-10 specifically induces the nuclear translocation of repressive
p50/p50 homodimers, which compete with proinflammatory p65/p50 heterodimers for DNA binding to NF-KB promoter sites on inflammatory genes such as IL-6 or MIP-2alpha. In the presence of a stimulus such as TNF-alpha, IL-10 can suppress nuclear translocation and DNA binding of
p65/p50 heterodimers by inhibiting IKK activity and thus delaying degradation of IKB. [Asadullah 2003, PMID 12773629]
Downstream: IL10 inhibits (-) NFkB Complex, acting on NFKB1. In the absence of an activating stimulus such as TNF-alpha, IL-10 specifically induces the nuclear translocation of repressive
p50/p50 homodimers, which compete with proinflammatory p65/p50 heterodimers
for DNA binding to NF-KB promoter sites on inflammatory
genes such as IL-6 or MIP-2alpha. In the presence of a stimulus such as
TNF-alpha, IL-10 can suppress nuclear translocation and DNA binding of
p65/p50 heterodimers by inhibiting IKK activity and thus delaying degradation of IKB. [Asadullah 2003, PMID 12773629]
Interacts with: IL10RA (Y2H) [PMID 11485736, 17145710]